HMGCS1: innate immunity interactions
Curated in InnateDB. Organism: Homo sapiens.

- HMGCS1 interacts with EGR1 (physical association; HMGCS1 dna). chromatin immunoprecipitation assay, monocyte, peripheral blood, PMID 19374776